Relations of Homo sapiens EEIG1 in Comparative Toxicogenomics Database, through Pathway Commons
This database curates links between chemicals and genes. Its gene-to-gene pairs are inferred by rule, often only because both genes are linked to the same chemical, so the cited papers may not show a direct effect.

EEIG1 has its expression controlled by PPARG [PMID 16197558].
EEIG1 has its state changed by AQP7 [PMID 11972053, 32406909]; AQP9 [PMID 11972053, 19341753, 32406909]; AS3MT [PMID 28537708, 32406909]; CTSL [PMID 23968587, 32406909]; GSTO1 [PMID 16930657, 32406909]; PNP [PMID 12928150, 19248796, 32406909]; SLCO1B1 [PMID 16479312, 32406909].
EEIG1 is affected by 17alpha-ethynylestradiol [PMID 14605097]; 17beta-estradiol [PMID 14605097, 23000059, 31614463, 32387340]; 4-nonylphenol [PMID 14605097]; 4-octylphenol [PMID 14605097]; 5-fluorouracil [PMID 16584549]; Aflatoxin B2 alpha [PMID 30157460]; Bisphenol B [PMID 32387340]; CGP 52608 [PMID 28238834]; CH-223191 [PMID 29704546]; Copper [PMID 20971185]; DDT [PMID 14605097]; Licochalcone B [PMID 33647349]; N(alpha)-methyl-L-tryptophan [PMID 31054353]; Rosiglitazone [PMID 25572481]; T-2 toxin [PMID 31863870]; afimoxifene [PMID 21233418]; aristolochic acid A [PMID 33212167]; arsenite(3-) [PMID 32406909]; benzo[a]pyrene [PMID 27901495]; bisphenol A [PMID 32387340]; butanal [PMID 26079696]; cadmium atom [PMID 35301059]; caffeine [PMID 35688186]; ciglitazone [PMID 16197558]; cisplatin [PMID 27392435].
EEIG1 is affected by clionasterol [PMID 14605097]; copper(II) sulfate [PMID 19549813]; cyclosporin A [PMID 20106945]; diethylstilbestrol [PMID 14605097]; estriol [PMID 14605097]; estrogen [PMID 21233418]; ethanol [PMID 28986285]; ethyl methanesulfonate [PMID 23649840]; formaldehyde [PMID 23649840]; fulvestrant [PMID 14605097]; genistein [PMID 14605097]; iron dichloride [PMID 35984750]; methyl methanesulfonate [PMID 23649840]; quercitrin [PMID 25193878]; selenomethionine [PMID 17222674]; silicon dioxide [PMID 25351596]; tamoxifen [PMID 14605097]; temozolomide [PMID 31758290]; urethane [PMID 28818685]; valproic acid [PMID 25979313, 29154799].
EEIG1 is in a complex with G3BP1; RORA.